Globoside NOR1
==============

SwissLipids class SLM:000598127.
Synonyms: an alpha-D-galactosyl-(1->4)-N-acetyl-beta-D-galactosaminyl-(1->3)-alpha-D-galactosyl-(1->4)-beta-D-galactosyl-(1->4)-beta-D-glucosyl-(1<->1')-ceramide
Parent class: Globoside
Formula: C36H60N2O28R2
SMILES: [C@H]([C@@H](*)O)(NC(=O)*)CO[C@@H]1O[C@@H]([C@@H](O[C@@H]2O[C@@H]([C@H](O[C@@H]3[C@@H]([C@@H](O[C@H]4[C@@H]([C@H]([C@@H](O[C@@H]5[C@@H]([C@@H](O)[C@H]([C@@H](CO)O5)O)O)[C@H](O4)CO)O)NC(C)=O)[C@H]([C@@H](CO)O3)O)O)[C@@H]([C@H]2O)O)CO)[C@@H]([C@H]1O)O)CO
ChEBI: CHEBI:140614
Subclasses: Globoside NOR1 (d18:1(4E)); Globoside NOR1 (d18:0); Globoside NOR1 (t18:0)